Organism: Homo sapiens

Receptors in cell-cell communication lists:
FPR2 (N-formyl peptide receptor 2): listed by CellChatDB v2; LXA4 signalling; non-protein signaling; PMID 33082511

Ligand: LXA4 (made or released through ALOX5+ALOX5AP+LTC4S)